GAGE2B
Organism: Homo sapiens
Identifier: Q13066
Protein name: G antigen 2B/2C

Regulation collected from pathway and interaction resources:
1. E2F4 (Transcription factor E2F4) regulates transcription of GAGE2B [HTRIdb; PMID 17531812]

Intercellular roles and location: intracellular